Rho-related GTP-binding protein RhoF (gene RHOF, UniProt Q9HBH0, HMDBP08551, locus 12q24.31); also called Rho family GTPase Rif, Rho in filopodia

Organism: Homo sapiens
EC: 3.6.5.2
Location: Cell membrane; Lipid-anchor; Cytoplasm; cytoskeleton; Cytoplasmic side (Potential)
General function: Involved in GTP binding
Specific function: Plasma membrane-associated small GTPase which cycles between an active GTP-bound and an inactive GDP-bound state. Causes the formation of thin, actin-rich surface projections called filopodia. Functions cooperatively with CDC42 and Rac to generate additional structures, increasing the diversity of actin- based morphology
Domains: Ras (PF00071)

Associated metabolites
Guanosine triphosphate

Gene Ontology
Component: cell part; intracellular
Function: gtp binding; guanyl ribonucleotide binding; guanyl nucleotide binding; purine nucleotide binding; binding; nucleotide binding
Process: signal transduction; regulation of cellular process; regulation of biological process; biological regulation; intracellular signal transduction; small gtpase mediated signal transduction

References
PMID 14702039, PMID 15489334, PMID 11084341